Curated chemical-gene interactions, Comparative Toxicogenomics Database
Organism: Rattus norvegicus

The compound results in decreased activity of protein:
- Ache (PMID 33720374)

Compound: fenamiphos (MeSH C002698)
